Curated chemical-gene interactions, Comparative Toxicogenomics Database
Organism: Homo sapiens

Interactions in context:
- the compound inhibits the reaction [SLC22A6 protein results in increased susceptibility to [mercuric oxide co-treated with Acetylcysteine]] (PMID 12606766)
- the compound inhibits the reaction [SLC22A6 protein results in increased transport of 2-amino-3-(2-amino-2-carboxyethylsulfanyl-mercuricsulfanyl)-propionic acid analog] (PMID 15284288)

Effects on cell and tissue processes:
- [perfluorooctanoic acid affects carboxylic acid metabolic process] which results in increased abundance of the compound, in Neurons, Cell Line, Tumor (PMID 34029635)

Compound: adipic acid (MeSH C029900)
